Possible Homo sapiens genes, matched automatically to the figure's text: ABCB1, ABCG2, EGFR, SHH, PTCH1, CDH2, KRAS

Caption: Hh pathway activation induces drug resistance in lung cancer cells. This occurs primarily through EMT mediation and MDR induction. Specifically, Hh signaling upregulates MDR efflux transporters (e.g., ABCG2 and ABCB1), enhancing drug extrusion and reducing intracellular chemotherapeutic concentrations. Furthermore, the pathway stimulates KRAS expression, which confers resistance to KRAS-targeted inhibitors
Paper: The Role of Hedgehog Signaling in Non-small Cell Lung Cancer: Targeting Tumor Invasion, Therapy Resistance and Novel Therapeutic Strategies. Yu Kang, et al. Int J Biol Sci. 2026;22(2). PMC12781077, F4
Pathway figure: Hh pathway activation induces drug resistance in lung cancer cells
